# NCATS-SM3710
Type: synthetic organic

Targets:
- Plasmodium falciparum phosphatidylinositol 4-kinase beta (inhibitor, inhibition; pIC50 8.7; plasmodium falciparum; PMID 33073193)
- Plasmodium falciparum phosphatidylinositol 4-kinase beta (pEC50 8.2; plasmodium falciparum; Viability measured using MitoProbe DiIC1(5) staining and flow cytometry; PMID 33073193)
- Plasmodium falciparum phosphatidylinositol 4-kinase beta (pEC50 9.4; plasmodium falciparum nf54; Viability measured using MitoProbe DiIC1(5) staining and flow cytometry; PMID 33073193)